Relations between molecules in a Homo sapiens pathway from PathBank.
The pairs below are inferred automatically from reactions and complexes. Any citations are for those, not for the pair itself.

ACSS2 catalyses a step that precedes the step catalysed by ACSS1.
ALDH1B1 catalyses a step that precedes the step catalysed by ACSS1 [PMID 18196, 4065146, 4326157, 10631996, 11150295, 16788062 and 6 more]; ACSS2.
ALDH2 catalyses a step that precedes the step catalysed by ACSS1 [PMID 18196, 4065146, 4326157, 10631996, 11150295, 16788062 and 6 more]; ACSS2 [PMID 10631996, 10843999].
Each of Coenzyme A, ATP is consumed under control of ACSS1, ACSS2.
acetaldehyde is consumed under control of ALDH1B1 [PMID 18196, 4065146, 7779080, 10631996, 18983992, 18983993 and 3 more]; ALDH2 [PMID 18196, 4065146, 8512495, 8850269, 9273829, 10631996 and 17 more].
acetic acid is consumed under control of ACSS1; ACSS2 [PMID 10843999].
Each of water, NAD(+) is consumed under control of ALDH1B1, ALDH2.
ethanol is consumed under control of ADH1B [PMID 9982, 270680, 427099, 1755855, 1985938, 4504607 and 12 more]; CAT [PMID 8769411, 10666617, 12872997, 15795063, 15855331, 16091123 and 12 more]; CYP2E1 [PMID 409715, 3675576, 7562599, 8627510, 9028626, 9884161 and 14 more].
hydrogen peroxide is consumed under control of CAT [PMID 1657986, 1999334, 3755525, 8769411, 10656833, 10666617 and 6 more].
Each of Coenzyme A, acetic acid, ATP is used to produce acetyl-CoA, adenosine 5'-monophosphate, diphosphate(4-).
acetaldehyde is used to produce acetic acid [PMID 224930, 10631996]; NADH, hydron.
Each of water, NAD(+) is used to produce NADH, acetic acid, hydron.
ethanol is used to produce acetaldehyde [PMID 9982, 270680, 409715, 427099, 1755855, 1985938 and 20 more].
hydrogen peroxide is used to produce acetaldehyde [PMID 8769411, 19382904, 19382905].
ACSS1 controls production of acetyl-CoA, diphosphate(4-); adenosine 5'-monophosphate [PMID 4326157, 11150295].
ACSS2 controls production of acetyl-CoA, diphosphate(4-); adenosine 5'-monophosphate [PMID 10843999, 12623130].
ADH1B controls production of acetaldehyde [PMID 9982, 270680, 427099, 1755855, 1985938, 4504607 and 9 more].
Each of ALDH1B1, ALDH2 controls production of NADH, acetic acid, hydron.
CAT controls production of acetaldehyde [PMID 8769411, 10666617, 12872997, 19382904, 19382905].
CYP2E1 controls production of acetaldehyde [PMID 409715, 3675576, 8627510, 9028626, 9884161, 10620320 and 3 more].
Coenzyme A reacts with ATP, acetic acid.
acetaldehyde reacts with NAD(+), water.
acetic acid reacts with ATP.
water reacts with NAD(+).
ethanol reacts with hydrogen peroxide [PMID 8769411, 19382904, 19382905].

Genes (7): ACSS1, ACSS2, ADH1B, ALDH1B1, ALDH2, CAT, CYP2E1
Small molecules (13): ATP; Coenzyme A; NAD(+); NADH; acetaldehyde; acetic acid; acetyl-CoA; adenosine 5'-monophosphate; diphosphate(4-); ethanol; hydrogen peroxide; hydron; water

Pathway: Ethanol Degradation